Regulon: atoC regulon
Species: Escherichia coli K-12 MG1655
Database: CoryneRegNet 7
Regulator gene: b2220, DNA-binding transcriptional activator/ornithine decarboxylase inhibitor AtoC

Activated targets (4):
Operon starting at b2221
  - atoB (b2224), acetyl-CoA acetyltransferase: experimental (RegulonDB)
  - atoD (b2221), acetyl-CoA:acetoacetyl-CoA transferase subunit alpha: site GTGCGCAATTTTCTGCATAG and CTATGCAGAAATTTGCACAG, experimental (RegulonDB)
  - atoA (b2222), acetyl-CoA:acetoacetyl-CoA transferase subunit beta: experimental (RegulonDB)
  - atoE (b2223), short chain fatty acid transporter: experimental (RegulonDB)
